Relations of Homo sapiens RNU6-1266P in Comparative Toxicogenomics Database, through Pathway Commons

RNU6-1266P is affected by aristolochic acid A [PMID 33212167].